Relations of Homo sapiens ENPP2 in Recon X, through Pathway Commons
These relations were computed from reaction records, so a cited paper may support only one of the underlying steps.

ENPP2 catalyses a step that follows the step catalysed by DHCR24 [PMID 7050120]; GALE [PMID 11117433]; SLC35A3 [PMID 1730575, 3093474, 10393322, 15082721, 15607426, 15911612]; SLC35B4 [PMID 1730575, 3093474, 10393322, 15082721, 15607426, 15911612]; SLC35D2 [PMID 1730575, 3093474, 10393322, 15082721, 15607426, 15911612]; UGP2 [PMID 9119383].
ENPP2 catalyses a step that precedes the step catalysed by CMPK1 [PMID 10462544, 11912132]; NT5C3A [PMID 11795870]; PGM1 [PMID 4829444]; PGM2 [PMID 4829444]; SLC35A2 [PMID 8889805, 9010752, 9399569, 9562625, 11784306]; SLC35A3 [PMID 1730575, 3093474, 10393322, 15082721, 15607426, 15911612]; SLC35B4 [PMID 1730575, 3093474, 10393322, 15082721, 15607426, 15911612]; SLC35D1 [PMID 11322953]; SLC35D2 [PMID 1730575, 3093474, 10393322, 15082721, 15607426, 15911612].
ENPP2 controls consumption of UDP-D-glucose(2-).
ENPP2 controls production of alpha-D-glucose 1-phosphate(2-); uridine 5'-monophosphate(2-).